4-farnesyl-3,5-dihydroxy-6-methylphthalide + AH2 + 2 O2 = (4E,8E)-10-(4,6-dihydroxy-7-methyl-3-oxo-1,3-dihydro-2-benzofuran-5-yl)-4,8-dimethyldeca-4,8-dienoate + acetone + A + H2O + H(+)
Rhea reaction RHEA:66688

Participants:
- 4-farnesyl-3,5-dihydroxy-6-methylphthalide: CHEBI:167386; formula C24H32O4, charge 0; SMILES CC(C)=CCC/C(C)=C/CC/C(C)=C/Cc1c(O)c(C)c2c(c1O)C(=O)OC2
- AH2 [hydrogen donor]: CHEBI:17499; formula H2R, charge 0; SMILES [H]*[H]
- 2 x O2 [dioxygen]: CHEBI:15379; formula O2, charge 0; SMILES O=O
- (4E,8E)-10-(4,6-dihydroxy-7-methyl-3-oxo-1,3-dihydro-2-benzofuran-5-yl)-4,8-dimethyldeca-4,8-dienoate: CHEBI:167389; formula C21H25O6, charge -1; SMILES C/C(=C\Cc1c(O)c(C)c2c(c1O)C(=O)OC2)CC/C=C(\C)CCC(=O)[O-]
- acetone: CHEBI:15347; formula C3H6O, charge 0; SMILES CC(C)=O
- A [hydrogen acceptor]: CHEBI:13193; formula R, charge 0; SMILES *
- H2O [water]: CHEBI:15377; formula H2O, charge 0; SMILES O
- H(+) [hydron]: CHEBI:15378; formula H, charge 1; SMILES [H+]
Reaction SMILES (left to right): CC(C)=CCC/C(C)=C/CC/C(C)=C/CC1=C(O)C2=C(COC2=O)C(C)=C1O.[H]*[H].O=O.O=O>>CC1=C(O)C(C/C=C(\C)CC/C=C(\C)CCC(=O)[O-])=C(O)C2=C1COC2=O.CC(C)=O.*.[H]O[H].[H+]
Status: approved, chemically balanced.

Enzymes curated in Swiss-Prot (3 proteins, 2 organisms):
- Penicillium brevicompactum: mpaB', ER-bound oxygenase mpaB' (A0A0B5LB52; physiological direction left-to-right; experimental; PMID:31209052); mpaB, ER-bound oxygenase mpaB (F1DBA8; physiological direction left-to-right; by similarity)
- Penicillium roqueforti (strain FM164): mpaB, ER-bound oxygenase mpaB (W6R4H8; physiological direction left-to-right; by similarity)

Literature: PMID:647475, PMID:31209052
